MNXR186331: reaction in the MetaNetX namespace

Reaction: 11a-hydroxytetracycline = 11a-hydroxytetracycline-6,12-hemiketal
Mass and charge balanced.
Compounds:
- 11a-hydroxytetracycline (MNXM162730; chebi:132727), C22H24N2O9, charge 0, SMILES C[NH+](C)[C@@H]1C([O-])=C(C(N)=O)C(=O)[C@@]2(O)C(=O)[C@@]3(O)C(=O)C4=C(C=CC=C4O)[C@@](C)(O)[C@H]3C[C@@H]12
- 11a-hydroxytetracycline-6,12-hemiketal (MNXM819871; seedM:cpd32152), C22H24N2O9, charge 0, SMILES C[NH+](C)[C@@H]1C([O-])=C(C(N)=O)C(=O)[C@]2(O)[C@H]1C[C@@H]1[C@@]3(C)OC2(O)[C@@]1(O)C(=O)C1=C(O)C=CC=C13

The same reaction in each source database:
- ModelSEED rxn45493: 11a-hydroxytetracycline = 11a-hydroxytetracycline-6,12-hemiketal
